Chemokine signaling pathway
Reactive Glia Inflammatory Signaling Pathways and Epilepsy. Pascual Sanz, et al. Int J Mol Sci. 2020 Jun;21(11):4096. PMC7312833, F5

(A) Chemokine signaling pathway. CCR2, CCR5, and CXCR3 belong to the group of G-protein coupled receptors (GPCRs). Schematic view of the components of the signaling pathway; see text for details. Components of the pathway that are increased in epilepsy are in blue. Therapeutic strategies to prevent the pathway are in red. (B) Lcn2/LCN2R signaling pathway. Schematic view of the components of the pathway. See text for details. Components of the pathway that are increased in epilepsy are in blue. Pointed arrows indicate direction of the signaling pathway. Blunt arrows indicate inhibition.

Automatic matches of the figure's words to Homo sapiens gene names (unchecked): CCL2, CXCL10, LCN2, CCR2, CXCR3, CCR5, STAT3, GFAP, ITGB3
